Chorismate synthase (gene AROC, UniProt B9KE09, HMDBP12950); also called CS, 5-enolpyruvylshikimate-3-phosphate phospholyase

Organism: Campylobacter lari RM2100
EC: 4.2.3.5
Specific function: Catalyzes the anti-1,4-elimination of the C-3 phosphate and the C-6 proR hydrogen from 5-enolpyruvylshikimate-3-phosphate (EPSP) to yield chorismate, which is the branch point compound that serves as the starting substrate for the three terminal pathways of aromatic amino acid biosynthesis. This reaction introduces a second double bond into the aromatic ring system.
Domains: Chorismate_synt (PF01264)

Pathways:
chorismate biosynthesis

Associated metabolites:
D-Erythrose

Gene Ontology:
Biological process: cellular amino acid biosynthetic process; aromatic amino acid family biosynthetic process; chorismate biosynthetic process
Molecular function: chorismate synthase activity

References:
PMID 18713059